Cilostazol
Canis lupus familiaris, Comparative Toxicogenomics Database, MeSH D000077407

Cilostazol results in decreased expression of mRNA:
- MYC (PMID 19545562)

Effects on cell and tissue processes:
- Cilostazol results in decreased apoptotic process, in Veins (PMID 19198990)
- Cilostazol results in decreased cell cycle, in Kidney, Cell Line (PMID 19545562)
- Cilostazol results in decreased cell population proliferation, in Veins (PMID 19198990)
- Cilostazol results in decreased cell population proliferation, in Kidney, Cell Line (PMID 19545562)
